Pathway figure: The synthetic pathway for the preparation of tetra quinazolinone nickel(II)phthalocyanine derivatives (4a–d)
Paper: Synthesis of an Activatable Tetra-Substituted Nickel Phthalocyanines-4(3H)-quinazolinone Conjugate and Its Antibacterial Activity. Asma M. Elsharif, et al. Adv Pharmacol Sci. 2019;2019:5964687. PMC6501279, F1
